# GLRB (glycine receptor beta)

Organism: Homo sapiens
Source: PhosphoSitePlus regulatory sites

Modified sites with a known effect (1):
- Y435 phosphorylation: RDFELSNyDCYGKPI | domain Neur_chan_memb | function: activity, induced | PMID 11882681

Protein type: Channel, ligand-gated; Membrane protein, integral; Membrane protein, multi-pass; Transporter; Transporter, ion channel
UniProt: P48167
